# ZFP36 (ZFP36 zinc finger CCCH-type)

Organism: Homo sapiens
Source: PhosphoSitePlus regulatory sites

Modified sites with a known effect (2):
- S60 phosphorylation: RLPGRSTsLVEGRSC | function: molecular association, regulation | process: carcinogenesis, induced; RNA stability, induced | other binding: RNA (induced) | PMID 37210725
- S186 phosphorylation: PVLRQSIsFSGLPSG | function: protein degradation; molecular association, regulation; ubiquitination | process: carcinogenesis, induced; RNA stability, induced | other binding: RNA (induced) | PMID 28548957; 37210725

Protein type: DNA-binding; RNA-binding; UBIQUITIN LIGASE
UniProt: P26651
